L-gulonolactone oxidase
EC 1.1.3.8
Class: Oxidoreductases > Acting on the CH-OH group of donors > With oxygen as acceptor
Systematic name: L-gulono-1,4-lactone:oxygen 3-oxidoreductase
Also called: L-gulono-gamma-lactone: O2 oxidoreductase; L-gulono-gamma-lactone oxidase; L-gulono-gamma-lactone:oxidoreductase; GLO

Reaction
- L-gulono-1,4-lactone + O2 = L-ascorbate + H2O2 (overall reaction)
- (1a) L-gulono-1,4-lactone + O2 = L-xylo-hex-2-ulono-1,4-lactone + H2O2
- (1b) L-xylo-hex-2-ulono-1,4-lactone = L-ascorbate (spontaneous)

Reactions in KEGG
- L-Gulono-1,4-lactone + Oxygen <=> Ascorbate + Hydrogen peroxide (R10053)
- L-Gulono-1,4-lactone + Oxygen <=> L-xylo-Hexulonolactone + Hydrogen peroxide (R03184)
- Ascorbate <=> L-xylo-Hexulonolactone (R00647)

Substrates
- L-gulono-1,4-lactone; O2; L-xylo-hex-2-ulono-1,4-lactone

Products
- L-ascorbate; H2O2; L-xylo-hex-2-ulono-1,4-lactone

Pathways
- Ascorbate and aldarate metabolism (map00053)
- Metabolic pathways (map01100)

Comment
- A microsomal flavoprotein (FAD). The product spontaneously isomerizes to L-ascorbate. While most higher animals can synthesize asborbic acid, primates and guinea pigs cannot [3].

Orthologs
- L-gulonolactone oxidase (GULO, K00103): Arabidopsis GulLO1, GulLO5, GulLO2, GulLO6, GulLO3, GulLO7, GulLO4

History
- EC 1.1.3.8 created 1965, modified 2001, modified 2006

References
- ISHERWOOD FA et al. Synthesis of L-ascorbic acid in rat-liver homogenates. Conversion of L-gulono- and L-galactono-gamma-lactone and the respective acids into L-ascorbic acid. Biochem J 76:157-71 (1960) PMID:14405898
- Kiuchi K et al. Purification and characterization of L-gulonolactone oxidase from chicken kidney microsomes. Biochemistry 21:5076-82 (1982) PMID:7138847
- Nishikimi M et al. Cloning and chromosomal mapping of the human nonfunctional gene for L-gulono-gamma-lactone oxidase, the enzyme for L-ascorbic acid biosynthesis missing in man. J Biol Chem 269:13685-8 (1994) PMID:8175804
- Chatterjee IB et al. Identification of 2-keto-L-gulonolactone as an intermediate in the biosynthesis of L-ascorbic acid. Naturwissenschaften 46:475 (1959)
